Chloramphenicol
Rattus norvegicus, Comparative Toxicogenomics Database, MeSH D002701

Chloramphenicol results in decreased activity of protein:
- Pgd (PMID 15558954)

Interactions in context:
- UGT2B1 protein results in increased glucuronidation of Chloramphenicol (PMID 8302279)

Effects on cell and tissue processes:
- Chloramphenicol results in increased apoptotic process, in Brain (PMID 10854912)
- Chloramphenicol results in increased detection of oxidative stress, in Liver (PMID 24486436)
